# GTP-gamma-S
KEGG compound C01806

[Properties]
  Formula: C10H16N5O13P3S
  Exact mass: 538.9678
  Mol weight: 539.25

[Cross-references]
  PubChem: 4931
  PDB-CCD: GSP[PDBj]
